MNXR191051: Fatty acyl CoA synthase n C120CoA

Reaction: decanoyl-CoA + malonyl-CoA + 3 H(+) + 2 NADPH = dodecanoyl-CoA + CO2 + 2 NADP(+) + CoA + H2O
Mass and charge balanced.
EC numbers: 2.3.1.86 (fatty-acyl-CoA synthase system)

The same reaction in each source database:
- BiGG FAS120COA (Fatty acyl CoA synthase n C120CoA): CO2 CO2 + Coenzyme A + Dodecanoyl-CoA (n-C12:0CoA) + H2O H2O + 2 Nicotinamide adenine dinucleotide phosphate = Decanoyl-CoA (n-C10:0CoA) + 3 H+ + Malonyl CoA C24H33N7O19P3S + 2 Nicotinamide adenine dinucleotide phosphate - reduced
- ModelSEED rxn09438 (fatty-acyl-CoA synthase (n-C12:0CoA); FAS120COA): 2 NADPH + 3 H+ + Malonyl-CoA + Decanoyl-CoA = H2O + 2 NADP + CoA + CO2 + Lauroyl-CoA
- VMH FAS120COA: 3 h + 2 Nicotinamide adenine dinucleotide phosphate - reduced + Malonyl-CoA + Decanoyl-CoA (n-C10:0CoA) => Water + 2 Nicotinamide adenine dinucleotide phosphate + Carbon dioxide + Coenzyme A + Dodecanoyl-CoA (n-C12:0CoA)
